Pathway figure: Age-related changes in forkhead box O proteins (FOXOs) regulation and therapeutic interventions
Paper: Transcriptional Dysregulation of Autophagy in Aging and Potential Interventions: Insights Into TFEB and FOXOs. Cheng-Ju Kuo, et al. Front Biosci (Landmark Ed). 2025 Sep 28;30(9). PMC13158003, F2
Candidate Homo sapiens genes, from OCR of the figure and alias matching: TNPO1, IPO8, IPO7, XPO1

Caption: (A) Mechanisms governing FOXOs nuclear translocation. Under basal conditions, FOXO transcription factors are phosphorylated by the protein kinase B (AKT) pathway, preventing their nuclear entry and retaining them in the cytoplasm. During cellular stress, Jun N-terminal kinase (JNK) phosphorylates FOXOs at distinct sites, promoting their nuclear translocation and activation. Additionally, AMP-activated protein kinase (AMPK) phosphorylates FOXOs, enhancing their transcriptional activity. The nuclear import of FOXOs depends on transportin TNPO1 and importins IPO7/8 to facilitate their passage through nuclear pore complexes (NPCs). Once stress conditions subside, FOXOs are exported back to the cytoplasm through binding with the XPO1. (B) Age-related decline in FOXOs and potential interventions. FOXO protein levels may decrease over time, reducing the transcription of autophagy-related genes. Additionally, age-related defects in nucleo-cytoplasmic transport, possibly due to diminished NPC/importin expression and/or NPCs impairment, can further impair FOXO nuclear localization. The overall efficiency of autophagy gene transcription may decline with age, further compromising cellular proteostasis. Several interventions have been identified to enhance FOXO activity and counteract age-related autophagic decline: Fasting and exercise activate AMPK, leading to FOXO phosphorylation and autophagy induction. Curcumin inhibits PI3K-AKT-mTOR signaling to promote autophagy. Resveratrol activates sirtuin 1 (SIRT1), which deacetylates FOXOs, promoting their nuclear retention. Selinexor, an XPO1/CRM1 inhibitor, restricts FOXOs within the nucleus, sustaining autophagy. Heat shock has been shown to enhance FOXO nuclear localization, further supporting autophagic activity
